MNXR204376: reaction in the MetaNetX namespace

Reaction: NADH [side 1] + (2S)-2-isopropyl-3-oxosuccinate [side 2] = cholate [side 2] + NAD(+) [side 1]
Not balanced or not checked. Transport between compartments.
Compounds:
- NADH (MNXM10; chebi:57945), C21H27N7O14P2, charge -2, SMILES NC(=O)C1=CN([C@@H]2O[C@H](COP(=O)([O-])OP(=O)([O-])OC[C@H]3O[C@@H](N4C=NC5=C4N=CN=C5N)[C@H](O)[C@@H]3O)[C@@H](O)[C@H]2O)C=CC1
- (2S)-2-isopropyl-3-oxosuccinate (MNXM1602; chebi:17214), C7H8O5, charge -2, SMILES CC(C)[C@H](C(=O)[O-])C(=O)C(=O)[O-]
- cholate (MNXM1371683; chebi:29747), C24H39O5, charge -1, SMILES C[C@H](CCC(=O)[O-])[C@H]1CC[C@H]2[C@@H]3[C@H](O)C[C@@H]4C[C@H](O)CC[C@]4(C)[C@H]3C[C@H](O)[C@]12C
- NAD(+) (MNXM8; chebi:57540), C21H26N7O14P2, charge -1, SMILES NC(=O)C1=CC=C[N+]([C@@H]2O[C@H](COP(=O)([O-])OP(=O)([O-])OC[C@H]3O[C@@H](N4C=NC5=C4N=CN=C5N)[C@H](O)[C@@H]3O)[C@@H](O)[C@H]2O)=C1

The same reaction in each source database:
- VMH CA3aHSDHe: Cholate [extracellular] + Nicotinamide adenine dinucleotide [cytosol] => h [cytosol] + Nicotinamide adenine dinucleotide - reduced [cytosol] + 3-Dehydrocholate [extracellular]
